RHEA:58748: desmethylnectriapyrone + S-adenosyl-L-methionine = nectriapyrone + S-adenosyl-L-homocysteine + H(+)

Left side:
- desmethylnectriapyrone: CHEBI:142640; formula C10H12O3, charge 0; SMILES C/C=C(\C)c1cc(O)c(C)c(=O)o1
- S-adenosyl-L-methionine [S-adenosyl-L-methionine zwitterion]: CHEBI:59789; formula C15H23N6O5S, charge 1; SMILES C[S+](CC[C@H]([NH3+])C(=O)[O-])C[C@H]1O[C@@H](n2cnc3c(N)ncnc32)[C@H](O)[C@@H]1O
Right side:
- nectriapyrone: CHEBI:142639; formula C11H14O3, charge 0; SMILES C/C=C(\C)c1cc(OC)c(C)c(=O)o1
- S-adenosyl-L-homocysteine [S-adenosyl-L-homocysteine zwitterion]: CHEBI:57856; formula C14H20N6O5S, charge 0; SMILES Nc1ncnc2c1ncn2[C@@H]1O[C@H](CSCC[C@H]([NH3+])C(=O)[O-])[C@@H](O)[C@H]1O
- H(+) [hydron]: CHEBI:15378; formula H, charge 1; SMILES [H+]
Reaction SMILES (left to right): C/C=C(\C)C1=CC(O)=C(C)C(=O)O1.C[S+](CC[C@H]([NH3+])C(=O)[O-])C[C@H]1O[C@@H](N2C=NC3=C2N=CN=C3N)[C@H](O)[C@@H]1O>>C/C=C(\C)C1=CC(OC)=C(C)C(=O)O1.NC1=NC=NC2=C1N=CN2[C@@H]1O[C@H](CSCC[C@H]([NH3+])C(=O)[O-])[C@@H](O)[C@H]1O.[H+]
Status: approved, chemically balanced.

Enzymes curated in Swiss-Prot (1 proteins, 1 organisms):
- Pyricularia oryzae (strain 70-15 / ATCC MYA-4617 / FGSC 8958) (Rice blast fungus) (Magnaporthe oryzae): NEC2, O-methyltransferase NEC2 (G4NEA9; physiological direction left-to-right; experimental; PMID:30443971)

Literature: PMID:30443971
